A compound

[Properties]
* Formula: C16H12O5
* Exact mass: 284.0685
* Mol weight: 284.26

[Classification]
* Lipids > PK  Polyketides > PK12 Flavonoids > PK1211 Flavones and Flavonols
* Phytochemical compounds > Flavonoids > Flavonoids > Flavonols

Name of this compound: 3-Methylgalangin
KEGG compound C11577
Also called: 5,7-Dihydroxy-3-methoxy-2-phenyl-4H-1-benzopyran-4-one

[Cross-references]
* PubChem: 13742
* ChEBI: 1602
* LIPIDMAPS: LMPK12111654
* KNApSAcK: C00004534
* J-GLOBAL: J930J
